Organism: Homo sapiens
Category: Metabolic

## Summary
Metabolites of Thalidomide are predicted with biotransformer.

## Proteins
Cytochrome P450 1A2 (CYP1A2, P05177); Cytochrome P450 3A4 (CYP3A4, P08684)

## Compounds and other labels in the diagram
Liver; Thalidomide

## References
PMID 35536252

Pathway: Thalidomide Predicted Metabolism Pathway (PW176528)